A KEGG ortholog group

## Functional classification
- KEGG Orthology (KO) > Brite Hierarchies > Protein families: genetic information processing > Membrane trafficking
- Membrane trafficking > Endosome - Lysosome transport > Others > BLOC-1 complex (yeast)

Name of this ortholog: biogenesis of lysosome-related organelles complex 1 subunit SNN1
KEGG ortholog K22241
Symbol: SNN1

## Genes in model organisms
- Saccharomyces cerevisiae (budding yeast): SNN1

## References
- Hayes MJ et al. Yeast homologues of three BLOC-1 subunits highlight KxDL proteins as conserved interactors of BLOC-1. Traffic 12:260-8 (2011) PMID:21159114
